MNXR146910: acyl-CoA:NADP+ 2-oxidoreductase

Reaction: NADP(+) (MNXM5) + Acyl-CoA (MNXM729261) = NADPH (MNXM738702) + Dehydroacyl-CoA (MNXM741125)
Not balanced or not checked.
Compounds:
- NADP(+) (MNXM5; chebi:58349), C21H25N7O17P3, charge -3, SMILES NC(=O)C1=CC=C[N+]([C@@H]2O[C@H](COP(=O)([O-])OP(=O)([O-])OC[C@H]3O[C@@H](N4C=NC5=C4N=CN=C5N)[C@H](OP(=O)([O-])[O-])[C@@H]3O)[C@@H](O)[C@H]2O)=C1
- Acyl-CoA (MNXM729261; seedM:cpd11611), C22H31N7O17P3S*, charge -4, SMILES [*]C(=O)SCCNC(=O)CCNC(=O)[C@H](O)C(C)(C)COP(=O)([O-])OP(=O)([O-])OC[C@H]1O[C@@H](N2C=NC3=C(N)N=CN=C32)[C@H](O)[C@@H]1OP(=O)([O-])[O-]
- NADPH (MNXM738702; chebi:57783), C21H26N7O17P3, charge -4, SMILES NC(=O)C1=CN([C@@H]2O[C@H](COP(=O)([O-])OP(=O)([O-])OC[C@H]3O[C@@H](N4C=NC5=C4N=CN=C5N)[C@H](OP(=O)([O-])[O-])[C@@H]3O)[C@@H](O)[C@H]2O)C=CC1
- Dehydroacyl-CoA (MNXM741125; seedM:cpd11707), C24H33N7O17P3S*, charge -4, SMILES [*]/C=C/C(=O)SCCNC(=O)CCNC(=O)[C@H](O)C(C)(C)COP(=O)([O-])OP(=O)([O-])OC[C@H]1O[C@@H](N2C=NC3=C(N)N=CN=C32)[C@H](O)[C@@H]1OP(=O)([O-])[O-]
EC numbers: 1.3.1.8 (acyl-CoA dehydrogenase (NADP(+)))

The same reaction in each source database:
- ModelSEED rxn05826 (acyl-CoA:NADP+ 2-oxidoreductase; R00385): NADP + Acyl-CoA = NADPH + H+ + Dehydroacyl-CoA
